Compound: Benazepril
KEGG compound C06843

Properties
* Formula: C24H28N2O5
* Exact mass: 424.1998
* Mol weight: 424.49

Classification
* Prodrugs [br08324.html]

Comment
* Same as: D07499

Cross-references
* CAS: 86541-75-5
* PubChem: 9061
* ChEBI: 3011
* J-GLOBAL: J22.179A
